# HOXD3 (homeobox D3)

Organism: Homo sapiens
Source: CollecTRI2
Regulator class: DNA-binding transcription factor
Content: signed links from curated resources and from text mining of abstracts (ExTRI2); counts in brackets are statements of an increase or a decrease

Activated targets (25):
- JAG2 (jagged canonical Notch ligand 2): ExTRI2; PMID 32061928
- ITGB3 (integrin subunit beta 3): ExTRI2, TRRUST, TFactS, GOA, GEREDB, DoRothEA_A (7 up, 0 down); PMID 14610084, 17187229, 11850808, 30823921, 7742539, 29698974, 21200152
- MAPK1 (mitogen-activated protein kinase 1): ExTRI2; PMID 27244890
- MSX1 (msh homeobox 1): ExTRI2; PMID 21929743
- PLAU (plasminogen activator, urokinase): ExTRI2, TRRUST, GEREDB (2 up, 0 down); PMID 14610084, 11477555, 10648567, 10495851
- KDM5C (lysine demethylase 5C): ExTRI2; PMID 34928233
- COL1A1 (collagen type I alpha 1 chain): ExTRI2; PMID 14633614
- WNT1 (Wnt family member 1): ExTRI2; PMID 21929743
- AKT1 (AKT serine/threonine kinase 1): ExTRI2; PMID 27244890
- ITGA3 (integrin subunit alpha 3): GEREDB; PMID 10495851
- JAG1 (jagged canonical Notch ligand 1): ExTRI2; PMID 12836255
- IGKV2D-26 (immunoglobulin kappa variable 2D-26): ExTRI2; PMID 14610084
- ITGA4 (integrin subunit alpha 4): ExTRI2; PMID 11477555
- BCL2 (BCL2 apoptosis regulator): ExTRI2; PMID 27244890
- ITGA5 (integrin subunit alpha 5): ExTRI2, TRRUST, TFactS, SIGNOR, GEREDB, DoRothEA_A (6 up, 0 down); PMID 14610084
- EGFR (epidermal growth factor receptor): ExTRI2; PMID 27244890
- IGKV4-1 (immunoglobulin kappa variable 4-1): ExTRI2; PMID 22042369
- CDK1 (cyclin dependent kinase 1): ExTRI2; PMID 27244890
- ITGA2 (integrin subunit alpha 2): ExTRI2 (2 up, 0 down); PMID 32557953
- MMP2 (matrix metallopeptidase 2): ExTRI2, GEREDB (2 up, 0 down); PMID 11477555
- KDR (kinase insert domain receptor): ExTRI2; PMID 29402992
- HOXC5 (homeobox C5): ExTRI2; PMID 1346761
- CCNB1 (cyclin B1): ExTRI2; PMID 27244890
- ITGAV (integrin subunit alpha V): ExTRI2, TRRUST (2 up, 0 down); PMID 14610084, 17187229
- CDH2 (cadherin 2): ExTRI2; PMID 11477555

Repressed targets (5):
- CDH1 (cadherin 1): ExTRI2 (0 up, 2 down); PMID 11477555, 17187229
- DLL4 (delta like canonical Notch ligand 4): ExTRI2; PMID 32061928
- DSP (desmoplakin): ExTRI2; PMID 11850808
- TP53 (tumor protein p53): ExTRI2; PMID 34928233
- TRIP10 (thyroid hormone receptor interactor 10): ExTRI2; PMID 12405287

Targets with no sign in the literature, given a positive sign by the database's default rules (6):
- ITGB1 (integrin subunit beta 1): TRRUST, TFactS, DoRothEA_A; PMID 14610084
- HBEGF (heparin binding EGF like growth factor): ExTRI2; PMID 34028973
- HOXD10 (homeobox D10): ExTRI2; PMID 1756725
- TGFB1 (transforming growth factor beta 1): ExTRI2; PMID 32061928
- HOXD9 (homeobox D9): ExTRI2; PMID 1756725
- THBS2 (thrombospondin 2): ExTRI2; PMID 21200152
